Organism: Saccharomyces cerevisiae S288C
EC: 2.7.1.108
Location: Endoplasmic reticulum membrane (Probable)
General function: Involved in transferase activity, transferring phosphorus-containing groups
Specific function: Involved in the synthesis of the sugar donor Dol-P-Man which is required in the synthesis of N-linked and O-linked oligosaccharides and for that of GPI anchors. It is required for spore germination. Has an essential role in cellular metabolism

## Reactions
Dolichol-20 + Cytidine triphosphate => Dolichol phosphate + hydron + CDP
Dolichol-20 + Cytidine triphosphate => dolichyl phosphate + CDP + hydron

## Pathways
N-Glycan biosynthesis (PW002501); N-Glycan biosynthesis (ec00510)

## Metabolites
CDP; Cytidine triphosphate; hydron; Dolichol phosphate; Dolichol-20; dolichyl phosphate

## Gene Ontology
Component: cell part; membrane
Function: catalytic activity; transferase activity; transferase activity, transferring phosphorus-containing groups

## References
PMID 2657387, PMID 9169872, PMID 17322287, PMID 1323123, PMID 16847258, PMID 18407956

Protein: Dolichol kinase (SEC59, YMR013C, UniProt P20048)